RHEA:12536: arogenate dehydratase

Enzyme classification: EC 4.2.1.91, arogenate dehydratase
Equation: L-arogenate + H(+) = L-phenylalanine + CO2 + H2O
Left side:
- L-arogenate [L-arogenate(1−)]: CHEBI:58180; formula C10H12NO5, charge -1; SMILES [NH3+][C@@H](CC1(C(=O)[O-])C=CC(O)C=C1)C(=O)[O-]
- H(+) [hydron]: CHEBI:15378; formula H, charge 1; SMILES [H+]
Right side:
- L-phenylalanine [L-phenylalanine zwitterion]: CHEBI:58095; formula C9H11NO2, charge 0; SMILES [NH3+][C@@H](Cc1ccccc1)C(=O)[O-]
- CO2 [carbon dioxide]: CHEBI:16526; formula CO2, charge 0; SMILES O=C=O
- H2O [water]: CHEBI:15377; formula H2O, charge 0; SMILES O
Reaction SMILES (left to right): [NH3+][C@@H](CC1(C(=O)[O-])C=CC(O)C=C1)C(=O)[O-].[H+]>>[NH3+][C@@H](CC1=CC=CC=C1)C(=O)[O-].O=C=O.[H]O[H]
Status: approved, chemically balanced.
Gene Ontology function: GO:0047769 arogenate dehydratase activity
Cross-references: MetaCyc CARBOXYCYCLOHEXADIENYL-DEHYDRATASE-RXN; KEGG R00691

Enzymes curated in Swiss-Prot (10 proteins, 3 organisms):
- Arabidopsis thaliana (Mouse-ear cress): ADT4, Arogenate dehydratase 4, chloroplastic (O22241; physiological direction left-to-right; experimental; PMID:17726025); ADT5, Arogenate dehydratase 5, chloroplastic (Q9FNJ8; experimental; PMID:17726025); ADT1, Arogenate dehydratase/prephenate dehydratase 1, chloroplastic (Q9SA96; physiological direction left-to-right; experimental; PMID:17726025); ADT6, Arogenate dehydratase/prephenate dehydratase 6, chloroplastic (Q9SGD6; physiological direction left-to-right; experimental; PMID:17726025); ADT2, Arogenate dehydratase/prephenate dehydratase 2, chloroplastic (Q9SSE7; physiological direction left-to-right; experimental; PMID:17726025); ADT3, Arogenate dehydratase 3, chloroplastic (Q9ZUY3; physiological direction left-to-right; experimental; PMID:17726025)
- Petunia hybrida (Petunia): ADT1, Arogenate dehydratase 1 (D3U715; physiological direction left-to-right; experimental; PMID:20215586); ADT2, Arogenate dehydratase 2 (D3U716; physiological direction left-to-right; experimental; PMID:20215586); ADT3, Arogenate dehydratase 3 (D3U717; physiological direction left-to-right; experimental; PMID:20215586)
- Pseudomonas aeruginosa (strain ATCC 15692 / DSM 22644 / CIP 104116 / JCM 14847 / LMG 12228 / 1C / PRS 101 / PAO1): pheC, Cyclohexadienyl dehydratase (Q01269)

Literature: PMID:3124763, PMID:17726025, PMID:3600377
